Natural Composition and Biosynthetic Pathways of Alkaloids in Medicinal Dendrobium Species
Natural Composition and Biosynthetic Pathways of Alkaloids in Medicinal Dendrobium Species. Cheng Song, et al. Front Plant Sci. 2022;13:850949. PMC9121007, F5

A plausible biosynthesis pathway of imidazole and indole alkaloids. (A) The imidazole alkaloid biosynthetic pathway. (B) The indole alkaloid biosynthetic pathway. The dashed box represents the putative enzymes. The dashed arrow represents the speculated pathway. The multiple arrows represent multi-step reactions. Saccharopine dehydrogenase (SD), L-pipecolate oxidase (PO), diamine oxidase (DO), lysine decarboxylase (LdcC), L-tryptophan decarboxylase (TDC), strictosidine synthase (STR). The precursor [1,2′-bipiperidine]-2-carboxylic acid is synthesized by linking L-pipecolate with 1-piperideinium derived from lysine.
